KdgR regulon
Bacteroides dorei DSM 17855, RegPrecise 3

Biological process: Glucuronate utilization; Galacturonate utilization
Effector: 2-keto-3-deoxygluconate
Regulator family: LacI
Regulator locus tag: BACDOR_02922
Regulog: KdgR - Bacteroidaceae
Regulator type: Transcription factor
Regulation mode: repressor
Size: 7 genes in 3 operons
Method: comparative genomics reconstruction; positions are relative to the first gene's start codon

Regulated operons:
Operon sgcC-kduI2-hexT
  Sites: TTCGTGTGCGAAAACGGT at -25 (score 4.5); TTTGTGCACGATAACGAT at -3 (score 4.5)
  sgcC (BACDOR_03279): putative phosphotransferase enzyme II, C component
  kduI2 (BACDOR_03280): 4-deoxy-L-threo-5-hexosulose-uronate ketol-isomerase (EC 5.3.1.17)
  hexT (BACDOR_03281): Hexuronate transporter
Operon kdgR-uxaA
  Sites: TCCGTGTGCGTGCACAAA at -115 (score 5.4); AGTGTGTACGAGCACAAT at -32 (score 5.5)
  kdgR (BACDOR_02922): Predicted transcriptional regulator for altronate catabolism, LacI family
  uxaA (BACDOR_02923): Altronate hydrolase (EC 4.2.1.7)
Operon kdgK-kdgA
  Sites: ATTGTGCTCGTACACACT at -228 (score 5.5); TTTGTGCACGCACACGGA at -145 (score 5.4)
  kdgK (BACDOR_02921): 2-dehydro-3-deoxygluconate kinase (EC 2.7.1.45)
  kdgA (BACDOR_02920): 2-dehydro-3-deoxyphosphogluconate aldolase (EC 4.1.2.14)
